Pathway figure: Shows that aging induces epigenetic changes such as DNA hypermethylation, which can be inhibited by EGCG and genistein
Paper: Crosstalk between adipogenesis and aging: role of polyphenols in combating adipogenic-associated aging. Khalid Al-Regaiey, et al. Immun Ageing. 2024;21(NA). PMC11542427, F4

Caption: Shows that aging induces epigenetic changes such as DNA hypermethylation, which can be inhibited by EGCG and genistein. Resveratrol counteracts the histone modifications caused by aging. These epigenetic alterations disrupt molecular pathways, but polyphenols have the potential to modulate these pathways and protect against fat accumulation in the body
